Chondroitin sulfate degradation in Homo sapiens
Subsystem of Recon3D, a genome-scale metabolic model of Homo sapiens. It holds 44 reactions and 10 genes.

- Chondroitin sulfate A (GalNAc4S-GlcA) proteoglycan + H2O => Protein-linked serine residue (glycosaminoglycan attachment site) + Chondroitin sulfate A (GalNAc4S-GlcA), free chain in the lysosome. Chondroitin sulfate A proteoglycan protease, lysosome (endosome), no gene assigned. MetaNetX MNXR96921.
- Chondroitin sulfate A (GalNAc4S-GlcA), free chain + H2O <=> Chondroitin sulfate A (GalNAc4S-GlcA), degradation product 1 + H+ + Sulfate in the lysosome. N-acetylgalactosamine-4-sulfatase, lysosomal, encoded by ARSB or ARSB. MetaNetX MNXR104179.
- Chondroitin sulfate A (GalNAc4S-GlcA), degradation product 1 + H2O => N-Acetyl-D-galactosamine + Chondroitin sulfate A (GalNAc4S-GlcA), degradation product 2 in the lysosome. Beta-N-acetylhexosaminidase, lysosomal, encoded by (HEXA and HEXB) or HEXA or HEXB. MetaNetX MNXR101819.
- Chondroitin sulfate A (GalNAc4S-GlcA), degradation product 2 + H2O => Chondroitin sulfate A (GalNAc4S-GlcA), degradation product 3 + D-Glucuronate in the lysosome. Beta-glucuronidase, lysosomal, encoded by GUSB. MetaNetX MNXR100158.
- Chondroitin sulfate A (GalNAc4S-GlcA), degradation product 3 + H2O <=> Chondroitin sulfate A (GalNAc4S-GlcA), degradation product 4 + H+ + Sulfate in the lysosome. N-acetylgalactosamine-4-sulfatase, lysosomal, encoded by ARSB or ARSB. MetaNetX MNXR104180.
- Chondroitin sulfate A (GalNAc4S-GlcA), degradation product 4 + H2O => N-Acetyl-D-galactosamine + Chondroitin sulfate A (GalNAc4S-GlcA), degradation product 5 in the lysosome. Beta-N-acetylhexosaminidase, lysosomal, encoded by (HEXA and HEXB) or HEXA or HEXB. MetaNetX MNXR101828.
- Chondroitin sulfate A (GalNAc4S-GlcA), degradation product 5 + 4 H2O => 2 D-Galactose + D-Glucuronate + H+ + Sulfate + D-Xylose in the lysosome. Degradation of proteoglycan linkage region, lysosomal, no gene assigned. MetaNetX MNXR101072.
- Chondroitin sulfate B / dermatan sulfate (IdoA2S-GalNAc4S), free chain + H2O <=> Chondroitin sulfate B / dermatan sulfate (IdoA2S-GalNAc4S), degradation product 1 + H+ + Sulfate in the lysosome. N-acetylgalactosamine-4-sulfatase, lysosomal, encoded by ARSB or ARSB. MetaNetX MNXR104181.
- Chondroitin sulfate B / dermatan sulfate (IdoA2S-GalNAc4S), degradation product 1 + H2O => N-Acetyl-D-galactosamine + Chondroitin sulfate B / dermatan sulfate (IdoA2S-GalNAc4S), degradation product 2 in the lysosome. Beta-N-acetylhexosaminidase, lysosomal, encoded by HEXA or (HEXA and HEXB). MetaNetX MNXR101829.
- Chondroitin sulfate B / dermatan sulfate (IdoA2S-GalNAc4S), degradation product 2 + H2O => Chondroitin sulfate B / dermatan sulfate (IdoA2S-GalNAc4S), degradation product 3 + H+ + Sulfate in the lysosome. Iduronate-2-sulfatase, lysosomal, encoded by IDS or IDS. MetaNetX MNXR104161.
- Chondroitin sulfate B / dermatan sulfate (IdoA2S-GalNAc4S), degradation product 3 + H2O => Chondroitin sulfate A (GalNAc4S-GlcA), degradation product 3 + L-Iduronate in the lysosome. Alpha-L-iduronidase, lysosomal, encoded by IDUA. MetaNetX MNXR100800.
- Chondroitin sulfate E (GalNAc4,6diS-GlcA), free chain + H2O <=> Chondroitin sulfate E (GalNAc4,6diS-GlcA), degradation product 1 + H+ + Sulfate in the lysosome. N-acetylgalactosamine-4-sulfatase, lysosomal, encoded by ARSB or ARSB. MetaNetX MNXR104182.
- Chondroitin sulfate E (GalNAc4,6diS-GlcA), degradation product 1 + H2O <=> Chondroitin sulfate E (GalNAc4,6diS-GlcA), degradation product 2 + H+ + Sulfate in the lysosome. N-acetylgalactosamine-6-sulfatase, lysosomal, encoded by CTSA and GLB1 and GALNS and NEU1. MetaNetX MNXR104233.
- Chondroitin sulfate E (GalNAc4,6diS-GlcA), degradation product 2 + H2O => N-Acetyl-D-galactosamine + Chondroitin sulfate E (GalNAc4,6diS-GlcA), degradation product 3 in the lysosome. Beta-N-acetylhexosaminidase, lysosomal, encoded by (HEXA and HEXB) or HEXA or HEXB. MetaNetX MNXR101834.
- Chondroitin sulfate E (GalNAc4,6diS-GlcA), degradation product 3 + H2O => Chondroitin sulfate E (GalNAc4,6diS-GlcA), degradation product 4 + D-Glucuronate in the lysosome. Beta-glucuronidase, lysosomal, encoded by GUSB. MetaNetX MNXR100161.
- Chondroitin sulfate E (GalNAc4,6diS-GlcA), degradation product 4 + 3 H2O => N-Acetyl-D-galactosamine + Chondroitin sulfate E (GalNAc4,6diS-GlcA), degradation product 7 + 2 H+ + 2 Sulfate in the lysosome. Beta-N-acetylhexosaminidase A, lysosomal, encoded by HEXA or (HEXA and HEXB). MetaNetX MNXR101856.
- Chondroitin sulfate E (GalNAc4,6diS-GlcA), degradation product 7 + 5 H2O => 2 D-Galactose + D-Glucuronate + 2 H+ + 2 Sulfate + D-Xylose in the lysosome. Degradation of proteoglycan linkage region, lysosomal, no gene assigned. MetaNetX MNXR101074.
- Chondroitin sulfate C (GalNAc6S-GlcA), degradation product 3 + H2O <=> Chondroitin sulfate C (GalNAc6S-GlcA), degradation product 4 + H+ + Sulfate in the lysosome. N-acetylgalactosamine-6-sulfatase, lysosomal, encoded by CTSA and GLB1 and GALNS and NEU1. MetaNetX MNXR104230.
- Chondroitin sulfate C (GalNAc6S-GlcA), degradation product 4 + H2O => N-Acetyl-D-galactosamine + Chondroitin sulfate C (GalNAc6S-GlcA), degradation product 5 in the lysosome. Beta-N-acetylhexosaminidase, lysosomal, encoded by HEXA or (HEXA and HEXB). MetaNetX MNXR101831.
- Chondroitin sulfate C (GalNAc6S-GlcA), degradation product 5 + 4 H2O => 2 D-Galactose + D-Glucuronate + H+ + Sulfate + D-Xylose in the lysosome. Degradation of proteoglycan linkage region, lysosomal, no gene assigned. MetaNetX MNXR101073.
- Chondroitin sulfate D (GlcNAc6S-GlcA2S), free chain + H2O <=> Chondroitin sulfate D (GlcNAc6S-GlcA2S), degradation product 1 + H+ + Sulfate in the lysosome. N-acetylgalactosamine-6-sulfatase, lysosomal, encoded by CTSA and GLB1 and GALNS and NEU1. MetaNetX MNXR104231.
- Chondroitin sulfate D (GlcNAc6S-GlcA2S), degradation product 1 + H2O => N-Acetyl-D-galactosamine + Chondroitin sulfate D (GlcNAc6S-GlcA2S), degradation product 2 in the lysosome. Beta-N-acetylhexosaminidase, lysosomal, encoded by (HEXA and HEXB) or HEXA or HEXB. MetaNetX MNXR101832.
- Chondroitin sulfate D (GlcNAc6S-GlcA2S), degradation product 2 + H2O => Chondroitin sulfate D (GlcNAc6S-GlcA2S), degradation product 3 + H+ + Sulfate in the lysosome. Glucuronate-2-sulfatase, lysosomal, no gene assigned. MetaNetX MNXR104162.
- Chondroitin sulfate D (GlcNAc6S-GlcA2S), degradation product 3 + H2O => Chondroitin sulfate D (GlcNAc6S-GlcA2S), degradation product 4 + D-Glucuronate in the lysosome. Beta-glucuronidase, lysosomal, encoded by GUSB. MetaNetX MNXR100160.
- Chondroitin sulfate D (GlcNAc6S-GlcA2S), degradation product 4 + 2 H2O => N-Acetyl-D-galactosamine + Chondroitin sulfate D (GlcNAc6S-GlcA2S), degradation product 6 + H+ + Sulfate in the lysosome. Beta-N-acetylhexosaminidase A, lysosomal, encoded by HEXA or (HEXA and HEXB). MetaNetX MNXR101854.
- Chondroitin sulfate D (GlcNAc6S-GlcA2S), degradation product 6 + H2O => Chondroitin sulfate C (GalNAc6S-GlcA), degradation product 5 + H+ + Sulfate in the lysosome. Glucuronate-2-sulfatase, lysosomal, no gene assigned. MetaNetX MNXR104163.
- Chondroitin sulfate E (GalNAc4,6diS-GlcA), degradation product 4 + H2O <=> Chondroitin sulfate E (GalNAc4,6diS-GlcA), degradation product 5 + H+ + Sulfate in the lysosome. N-acetylgalactosamine-4-sulfatase, lysosomal, encoded by ARSB or ARSB. MetaNetX MNXR104183.
- Chondroitin sulfate E (GalNAc4,6diS-GlcA), degradation product 5 + H2O <=> Chondroitin sulfate E (GalNAc4,6diS-GlcA), degradation product 6 + H+ + Sulfate in the lysosome. N-acetylgalactosamine-6-sulfatase, lysosomal, encoded by CTSA and GLB1 and GALNS and NEU1. MetaNetX MNXR104234.
- Chondroitin sulfate E (GalNAc4,6diS-GlcA), degradation product 6 + H2O => N-Acetyl-D-galactosamine + Chondroitin sulfate E (GalNAc4,6diS-GlcA), degradation product 7 in the lysosome. Beta-N-acetylhexosaminidase, lysosomal, encoded by (HEXA and HEXB) or HEXA or HEXB. MetaNetX MNXR101835.
- Chondroitin sulfate C (GalNAc6S-GlcA), free chain + H2O <=> Chondroitin sulfate C (GalNAc6S-GlcA), degradation product 1 + H+ + Sulfate in the lysosome. N-acetylgalactosamine-6-sulfatase, lysosomal, encoded by CTSA and GLB1 and GALNS and NEU1. MetaNetX MNXR104229.
- Chondroitin sulfate C (GalNAc6S-GlcA), degradation product 1 + H2O => N-Acetyl-D-galactosamine + Chondroitin sulfate C (GalNAc6S-GlcA), degradation product 2 in the lysosome. Beta-N-acetylhexosaminidase, lysosomal, encoded by HEXA or (HEXA and HEXB). MetaNetX MNXR101830.
- Chondroitin sulfate C (GalNAc6S-GlcA), degradation product 2 + H2O => Chondroitin sulfate C (GalNAc6S-GlcA), degradation product 3 + D-Glucuronate in the lysosome. Beta-glucuronidase, lysosomal, encoded by GUSB. MetaNetX MNXR100159.
- Chondroitin sulfate C (GalNAc6S-GlcA), degradation product 3 + 2 H2O => N-Acetyl-D-galactosamine + Chondroitin sulfate C (GalNAc6S-GlcA), degradation product 5 + H+ + Sulfate in the lysosome. Beta-N-acetylhexosaminidase A, lysosomal, encoded by HEXA or (HEXA and HEXB). MetaNetX MNXR101852.
- Chondroitin sulfate D (GlcNAc6S-GlcA2S), degradation product 4 + H2O <=> Chondroitin sulfate D (GlcNAc6S-GlcA2S), degradation product 5 + H+ + Sulfate in the lysosome. N-acetylgalactosamine-6-sulfatase, lysosomal, encoded by CTSA and GLB1 and GALNS and NEU1. MetaNetX MNXR104232.
- Chondroitin sulfate D (GlcNAc6S-GlcA2S), degradation product 5 + H2O => N-Acetyl-D-galactosamine + Chondroitin sulfate D (GlcNAc6S-GlcA2S), degradation product 6 in the lysosome. Beta-N-acetylhexosaminidase, lysosomal, encoded by (HEXA and HEXB) or HEXA or HEXB. MetaNetX MNXR101833.
- Chondroitin sulfate A (GalNAc4S-GlcA), free chain + 2 H2O => N-Acetyl-D-galactosamine + Chondroitin sulfate A (GalNAc4S-GlcA), degradation product 2 + H+ + Sulfate in the lysosome. Beta-N-acetylhexosaminidase A, lysosomal, encoded by HEXA or (HEXA and HEXB). MetaNetX MNXR101846.
- Chondroitin sulfate C (GalNAc6S-GlcA) proteoglycan + H2O => Protein-linked serine residue (glycosaminoglycan attachment site) + Chondroitin sulfate C (GalNAc6S-GlcA), free chain in the lysosome. Chondroitin sulfate C proteoglycan protease, lysosome (endosome), no gene assigned. MetaNetX MNXR96923.
- Chondroitin sulfate C (GalNAc6S-GlcA), free chain + 2 H2O => N-Acetyl-D-galactosamine + Chondroitin sulfate C (GalNAc6S-GlcA), degradation product 2 + H+ + Sulfate in the lysosome. Beta-N-acetylhexosaminidase A, lysosomal, encoded by HEXA or (HEXA and HEXB). MetaNetX MNXR101851.
- Chondroitin sulfate E (GalNAc4,6diS-GlcA) proteoglycan + H2O => Protein-linked serine residue (glycosaminoglycan attachment site) + Chondroitin sulfate E (GalNAc4,6diS-GlcA), free chain in the lysosome. Chondroitin sulfate E proteoglycan protease, lysosome (endosome), no gene assigned. MetaNetX MNXR96925.
- Chondroitin sulfate E (GalNAc4,6diS-GlcA), free chain + 3 H2O => N-Acetyl-D-galactosamine + Chondroitin sulfate E (GalNAc4,6diS-GlcA), degradation product 3 + 2 H+ + 2 Sulfate in the lysosome. Beta-N-acetylhexosaminidase A, lysosomal, encoded by HEXA or (HEXA and HEXB). MetaNetX MNXR101855.
- Chondroitin sulfate B / dermatan sulfate (IdoA2S-GalNAc4S) proteoglycan + H2O => Protein-linked serine residue (glycosaminoglycan attachment site) + Chondroitin sulfate B / dermatan sulfate (IdoA2S-GalNAc4S), free chain in the lysosome. Chondroitin sulfate B proteoglycan protease, lysosome (endosome), no gene assigned. MetaNetX MNXR96922.
- Chondroitin sulfate B / dermatan sulfate (IdoA2S-GalNAc4S), free chain + 2 H2O => N-Acetyl-D-galactosamine + Chondroitin sulfate B / dermatan sulfate (IdoA2S-GalNAc4S), degradation product 2 + H+ + Sulfate in the lysosome. Beta-N-acetylhexosaminidase A, lysosomal, encoded by HEXA or (HEXA and HEXB). MetaNetX MNXR101850.
- Chondroitin sulfate D (GlcNAc6S-GlcA2S) proteoglycan + H2O => Protein-linked serine residue (glycosaminoglycan attachment site) + Chondroitin sulfate D (GlcNAc6S-GlcA2S), free chain in the lysosome. Chondroitin sulfate D proteoglycan protease, lysosome (endosome), no gene assigned. MetaNetX MNXR96924.
- Chondroitin sulfate D (GlcNAc6S-GlcA2S), free chain + 2 H2O => N-Acetyl-D-galactosamine + Chondroitin sulfate D (GlcNAc6S-GlcA2S), degradation product 2 + H+ + Sulfate in the lysosome. Beta-N-acetylhexosaminidase A, lysosomal, encoded by HEXA or (HEXA and HEXB). MetaNetX MNXR101853.

Genes: GUSB, IDUA, HEXA, HEXB, IDS, ARSB, CTSA, GLB1, GALNS, NEU1